Grik2 (MGI:MGI:95815)
GO-CAM causal activity model. Organism: Mus musculus.

Annotated activities:
- Grik2 has kainate selective glutamate receptor activity; occurs in hippocampus CA1; occurs in pyramidal neuron [mutant phenotype: PMID 9880586]
- Grik2 has kainate selective glutamate receptor activity; occurs in neuron; occurs in spinal cord dorsal horn [mutant phenotype: PMID 12223554]
- Grik2 has kainate selective glutamate receptor activity [direct assay: PMID 12151522]
- Grik2 has kainate selective glutamate receptor activity; occurs in CNS neuron (sensu Vertebrata); occurs in hippocampus CA3 [mutant phenotype: PMID 9580260]
- Grik2 has kainate selective glutamate receptor activity; occurs in hippocampus CA3 [mutant phenotype: PMID 15509753]
- Grik2 has kainate selective glutamate receptor activity; occurs in CNS neuron (sensu Vertebrata); occurs in accumbens nucleus [mutant phenotype: PMID 11985817]
- Grik2 has kainate selective glutamate receptor activity; occurs in GABAergic neuron; occurs in corpus striatum [mutant phenotype: PMID 10704492]
- Grik2 has kainate selective glutamate receptor activity; occurs in hippocampus CA1 [direct assay: PMID 15483117]
- Grik2 acts causally upstream of or within excitatory postsynaptic potential (occurs in hippocampus CA3; occurs in pyramidal neuron) [mutant phenotype: PMID 17428973]
- Grik2 acts causally upstream of or within regulation of long-term neuronal synaptic plasticity (occurs in auditory cortex) [mutant phenotype: PMID 15673679]
- Grik2 acts causally upstream of or within intracellular protein transport [direct assay: PMID 15014126]
- Grik2 acts causally upstream of or within chemical synaptic transmission (occurs in cingulate cortex) [genetic interaction: PMID 15928066]
- Grik2 acts causally upstream of or within intracellular calcium ion homeostasis (occurs in substantia gelatinosa; occurs in surface ectodermal cell) [mutant phenotype: PMID 16219388]
- Grik2 acts causally upstream of or within regulation of long-term neuronal synaptic plasticity (occurs in hippocampus) [mutant phenotype: PMID 11182092]
- Grik2 acts causally upstream of or within neuronal action potential (occurs in hippocampus; occurs in pyramidal neuron) [mutant phenotype: PMID 15539395]
- Grik2 acts causally upstream of or within regulation of membrane potential [direct assay: PMID 12151522]
- Grik2 acts causally upstream of or within regulation of long-term neuronal synaptic plasticity (occurs in substantia gelatinosa) [mutant phenotype: PMID 16219388]
- Grik2 acts causally upstream of or within excitatory postsynaptic potential (occurs in accumbens nucleus; occurs in CNS neuron (sensu Vertebrata)) [genetic interaction: PMID 11985817]
- Grik2 acts causally upstream of or within regulation of membrane potential (occurs in spinal cord dorsal horn) [mutant phenotype: PMID 12223554]
- Grik2 acts causally upstream of or within inhibitory postsynaptic potential (occurs in corpus striatum; occurs in GABAergic neuron) [mutant phenotype: PMID 10704492]
- Grik2 acts causally upstream of or within negative regulation of neuron apoptotic process (occurs in cerebellum granule cell layer) [genetic interaction: PMID 10479699]
- Grik2 acts causally upstream of or within regulation of membrane potential (occurs in substantia gelatinosa) [mutant phenotype: PMID 16219388]
- Grik2 acts causally upstream of or within synaptic transmission, glutamatergic (occurs in hippocampus CA3) [mutant phenotype: PMID 9580260]
- Grik2 acts causally upstream of or within regulation of membrane potential (occurs in hippocampus CA3) [mutant phenotype: PMID 15509753]
- Grik2 acts causally upstream of or within excitatory postsynaptic potential (occurs in hippocampus CA3; occurs in surface ectodermal cell) [mutant phenotype: PMID 11069933]
- Grik2 acts causally upstream of or within regulation of long-term neuronal synaptic plasticity (occurs in amygdala) [mutant phenotype: PMID 15673679]
- Grik2 acts causally upstream of or within regulation of membrane potential (occurs in corpus striatum) [mutant phenotype: PMID 10704492]
- Grik2 acts causally upstream of or within inhibitory postsynaptic potential (occurs in spinal cord dorsal horn; occurs in neuron) [mutant phenotype: PMID 12223554]
- Grik2 acts causally upstream of or within inhibitory postsynaptic potential (occurs in pyramidal neuron; occurs in hippocampus CA1) [genetic interaction: PMID 11144357]
- Grik2 acts causally upstream of or within behavioral fear response [mutant phenotype: PMID 15673679]
- Grik2 acts causally upstream of or within regulation of short-term neuronal synaptic plasticity [mutant phenotype: PMID 11182092]
- Grik2 acts causally upstream of or within negative regulation of synaptic transmission, glutamatergic (occurs in presynapse) [genetic interaction: PMID 11985817]
- Grik2 acts causally upstream of or within excitatory postsynaptic potential (occurs in surface ectodermal cell; occurs in substantia gelatinosa) [mutant phenotype: PMID 14724198]
- Grik2 has protein binding; input Neto1; occurs in brain [physical interaction: PMID 21734292]
- Grik2 has protein binding; input Grik4 [physical interaction: PMID 12954862]
- Grik2 has protein binding; input Neto2; occurs in brain [physical interaction: PMID 21734292]
Other statements:
- CNS neuron (sensu Vertebrata)
- Grik2 (located in membrane (part of hippocampus CA3)) [direct assay: PMID 12954862]
- Grik2 (located in membrane) [direct assay: PMID 15014126]
- Grik2 (located in neuronal cell body (part of midbrain)) [direct assay: PMID 9141074]
- Grik2 (located in postsynaptic density (part of brain)) [direct assay: PMID 21734292]
- Grik2 (located in postsynaptic membrane (part of surface ectodermal cell; part of substantia gelatinosa)) [direct assay: PMID 14724198]
- Grik2 (located in presynaptic membrane (part of CNS neuron (sensu Vertebrata); part of accumbens nucleus)) [direct assay: PMID 11985817]
- Grik2 (located in presynaptic membrane (part of surface ectodermal cell; part of substantia gelatinosa)) [direct assay: PMID 14724198]
- Grik2 (located in synapse) [direct assay: PMID 21734292]
- Grik2 (part of ionotropic glutamate receptor complex) [curator inference: PMID 12223554]
- Grik2 (part of kainate selective glutamate receptor complex (part of hippocampus CA3)) [physical interaction: PMID 12954862]
- Grik2 (part of kainate selective glutamate receptor complex) [physical interaction: PMID 17174564]
- excitatory postsynaptic potential (occurs in hippocampus CA3) [genetic interaction: PMID 17428973]
- inhibitory postsynaptic potential (occurs in corpus striatum) [genetic interaction: PMID 10704492]
- inhibitory postsynaptic potential (occurs in hippocampus CA1) [mutant phenotype: PMID 9880586]
- kainate selective glutamate receptor activity (occurs in accumbens nucleus) [genetic interaction: PMID 11985817]